Organism: Saccharomyces cerevisiae S288C
EC: 2.7.8.7
Location: Mitochondrion (Probable)
General function: Involved in magnesium ion binding
Specific function: Transfers the 4'-phosphopantetheine moiety from coenzyme A to a Ser of mitochondrial acyl-carrier-protein

## Pathways
Pantothenate and CoA biosynthesis (PW002463); Pantothenate and CoA biosynthesis (ec00770)

## Reactions
water + Coenzyme A => Adenosine 3',5'-diphosphate + Pantetheine 4'-phosphate + hydron

## Metabolites
Coenzyme A; Pantetheine 4'-phosphate; Adenosine 3',5'-diphosphate; hydron; water

## Gene Ontology
Component: organelle; membrane-bounded organelle; intracellular membrane-bounded organelle; mitochondrion
Function: catalytic activity; transferase activity; transferase activity, transferring phosphorus-containing groups; phosphotransferase activity, for other substituted phosphate groups; binding; holo-[acyl-carrier-protein] synthase activity; ion binding; cation binding; metal ion binding; magnesium ion binding
Process: organic acid metabolic process; oxoacid metabolic process; metabolic process; carboxylic acid metabolic process; macromolecule metabolic process; macromolecule modification; protein modification process; monocarboxylic acid metabolic process; biosynthetic process; fatty acid metabolic process; cellular metabolic process; fatty acid biosynthetic process; macromolecule biosynthetic process; post-translational protein modification; protein-cofactor linkage

## References
PMID 9712852, PMID 8948103, PMID 9169875, PMID 17322287, PMID 12748633, PMID 14562106

Protein: Mitochondrial holo-[acyl-carrier-protein] synthase (PPT2, YPL148C, UniProt Q12036); also called Mitochondrial holo-ACP synthase, 4'-phosphopantetheinyl transferase PPT2, PPTase